Possible Homo sapiens genes, matched automatically to the figure's text: SHH, SMO, APC, CAT

Caption: ( A) The WNT signaling pathway is mediated by the receptor Frizzled (FZ) and single-pass low-density lipoprotein receptor-related protein 5 or 6 (LRP5/6). In the pathway’s “off” state (in the event of low, no, or WNT ligand function inhibited by WNT inhibitor factor 1 [WIF-1] or secreted frizzle-related protein [SFRP]), β-catenin (β-cat) is targeted for phosphorylation by glycogen synthase kinase 3 (GSK3) and casein kinase I alpha (CKIα), aided by proteins AXIN and adenomatous polyposis coli (APC). β-catenin is then ubiquitinated and targeted for proteolysis by the proteasome. In the pathway’s “on” state, WNT ligand is recognized by FZ and LRP5/6, and LRP5/6 is phosphorylated. The WNT-FZ-LRP5/6 trimeric complex triggers the recognition of Dishevelled (DSH) and AXIN. β-catenin is not phosphorylated, translocates to the nucleus, and functions as a transcriptional coactivator to activate TCF/LEF family transcription factors. Prominent drug targets that aim to regulate WNT-responsive gene expression include those that target (1) extracellular events, such as recognition of WNT by FZ and/or LRP5/6 (vantictumab and ipafricept), (2) cytoplasmic events, such as inhibition of DSH or stabilization of the AXIN/APC interaction (IWR-1; XAV939; 3289-8625; FJ9; NSC 668036; JW74), and (3) transcriptional activation, such as perturbing β-catenin function (PFK115-584; CGP049090; iCRT-3, -5, and -14; PRI-724). There are still other drugs that target events involved in WNT secretion to the extracellular space as well as other enzymes that regulate the pathway, but they are not shown in this schematic. Ub, ubiquitin. ( B) The sonic hedgehog (SHH) pathway is mediated by the receptors Smoothened (SMO) and Patched (PTC). In the pathway’s “off” state (in the event of low or no SHH ligand), SMO transport from intracellular vesicles to the membrane and its activity at the membrane are inhibited, in part by PTC. Members of transcription factor family GLI are inhibited by suppressor of fused (SUFU). Protein kinase A (PKA) phosphorylates the GLI transcription factors, which undergo proteasomal cleavage to yield a functional repressor form (GLI R). GLI R translocates to the nucleus and inhibits target gene expression. In the pathway’s “on” state, SHH binds to and inhibits PTC and SUFU is inhibited. SMO levels at the membrane increase, leading to activation of GLI transcription factors, which translocate to the nucleus to activate SHH-responsive genes. Prominent drug targets that aim to regulate SHH-responsive gene expression include those that target (1) extracellular events, such as SMO function, including by inhibition of SHH (purmorphamine, cyclopamine, vismodegib ; sonidegib or Odomzo®, jervine; saridegib, CUR 61414, BMS-833923, glasdegib, PF-5274857, TAK-441, Taladegib, and SANT-1) and its binding to PTC (5E1, a monoclonal antibody), and (2) transcription activation, such as regulating GLI transcriptional activation (GANT61 and arsenic trioxide).
Paper: The evolution of medulloblastoma therapy to personalized medicine. Soma Sengupta, et al. F1000Res. 2017;6:490. PMC5490254, F2
Pathway figure: WNT and SHH signaling pathways
